Biosynthetic pathway of podophyllotoxin
Herbal genomics as tools for dissecting new metabolic pathways of unexplored medicinal plants and drug discovery. Prasanta Chakraborty. Biochim Open. 2018 Jun;6:9-16. PMC5991880, F1

Biosynthetic pathway of podophyllotoxin in P. hexandrum. Chemical conversion of anticancer etoposide from podophyllotoxin is also shown. Uncharacterized steps in the pathway are indicated by dashed lines. DIR: dirigent protein, PLR: pinoresinol lariciresinol reductase, SDH: secoisolariciresinol dehydrogenase CYP: cytochrome P 450.

Possible Homo sapiens genes, matched automatically to the figure's text: SDHB, AVPR2
